MNXR176059: RXN-11484.c

Reaction: L-alanine + Pimelyl-[acyl-carrier protein] = CO2 + (8S)-8-amino-7-oxononanoate + ACP
Not balanced or not checked.
EC numbers: 2.3.1.47 (8-amino-7-oxononanoate synthase)

The same reaction in each source database:
- ModelSEED rxn21864 (RXN-11484.c; pimeloyl-[acyl-carrier protein]:L-alanine C-pimeloyltransferase (decarboxylating)): L-Alanine + H+ + Pimelyl-[acyl-carrier protein] = CO2 + 8-Amino-7-oxononanoate + ACP
